Surfactin biosynthesis in Bacillus subtilis (strain 168)

Class: Antibiotic biosynthesis

Member: Surfactin synthase subunit 1, gene srfAA (BSU03480), UniProt P27206
  Cofactors: pantetheine 4'-phosphate
  Function: This protein is a multifunctional enzyme able to activate and polymerize the amino acids Leu, Glu, Asp and Val. Activation sites for these AA consist of individual domains.
Member: Surfactin synthase subunit 2, gene srfAB (BSU03490), UniProt Q04747
  Cofactors: pantetheine 4'-phosphate
  Function: This protein is a multifunctional enzyme able to activate and polymerize the amino acids Leu, Glu, Asp and Val. Activation sites for these AA consist of individual domains.
Member: Surfactin synthase subunit 3, gene srfAC (BSU03510), UniProt Q08787
  Cofactors: pantetheine 4'-phosphate
  Function: Probably activates a leucine.
Member: Surfactin synthase thioesterase subunit, gene srfAD (BSU03520), UniProt Q08788, EC 3.1.2.-
  Location: Cytoplasm
  Function: Probable thioesterase involved in the biosynthesis of surfactin.
